Schematic model of the effects of proton pump regulators on cancer cells
Dissecting the Proton Transport Pathway in Oral Squamous Cell Carcinoma: State of the Art and Theranostics Implications. Alejandro I. Lorenzo-Pouso, et al. Int J Mol Sci. 2019 Sep;20(17):4222. PMC6747091, F1

Schematic model of the effects of proton pump regulators on cancer cells. MCT, monocarboxylate transporter; NHE, N+/H+ transporter; NBC, sodium bicarbonate cotransporter; V-ATPase, vacuolar ATPase.
